Negative feedback regulation of FGF8 signaling by Sprouty1 (Xenopus) ( FGF signaling pathway )

Organism: Xenopus laevis
Source: INOH (Pathway Commons 12) MI0024046

Evidence (PubMed): 15082862, 16111545

Steps in order:

Step 1: Phosphorylation
Sprouty1 → Sprouty1_p {phosphorylated at 53}
Takes place in: plasma membrane (extrinsic to internal side of plasma membrane)
Enzyme or catalyst: FGFR1 (fgfr1.S) [integral component of plasma membrane]
Where:
  Sprouty1: any of SPRY1
  Sprouty1_p: any of SPRY1
Evidence (PubMed): 12402043
Leads to: step 2

Step 2: Binding
Grb2:Sos {form 2} + Sprouty1_p {phosphorylated at 53} → Grb2:Sprouty1_p
Takes place in: plasma membrane (extrinsic to internal side of plasma membrane)
Where:
  Grb2:Sos {form 2} = complex of Sos, Grb2 (grb2.L)
  Sos: any of SOS1, SOS2
  Grb2:Sprouty1_p = complex of Grb2:Sos {form 2}, Sprouty1_p {phosphorylated at 53}
Evidence (PubMed): 12402043

Participating genes (2): fgfr1.S, grb2.L
Homo sapiens genes: SOS1, SOS2, SPRY1